8-Dehydrocholesterol (Homo sapiens): relations recorded in Recon X
The pairs below are inferred automatically from reactions and complexes. Any citations are for those, not for the pair itself.

8-Dehydrocholesterol is used to produce 27alpha-Hydroxy-8-dehydrocholesterol [PMID 11254748, 12581873].